hsa-miR-548t-3p
Homo sapiens, miRTarBase

Content: experimentally tested microRNA to target interactions; genes are those of the organism named

Weak evidence from HITS-CLIP, PMID 19536157 (7):
NCKAP1, POU6F2, RWDD2A, TMTC1, KLHL30, TADA3, PPP1CB

Weak evidence from HITS-CLIP, PMID 21572407 (2):
- CDC6 (cell division cycle 6)
- GK5 (glycerol kinase 5)

Weak evidence from HITS-CLIP, PMID 23313552 (6):
DYRK2, BCAR1, SNX2, SOD2, GID4, GLRX2

Weak evidence from HITS-CLIP, PMID 23824327 (36):
AAGAB ADAT2 AP3B1 ASH1L BTBD3 CDK12 CEP128 CTNNA3 CYRIA EDIL3 FZD10 GABRA4 MAGEF1 MAP3K9 MYOZ3 NOL9 NOP53 PCK1 PLEKHG7 POU2F1 PTGR3 PTPN11 RAP2B RNF115 SALL1
SERBP1 SLC30A1 SLC30A3 SLC30A4 TGIF2 TRA2B XKR4 ZCCHC9 ZNF518B ZNF639 ZNF665

Weak evidence from HITS-CLIP, PMID 24906430 (2):
NKTR, PIWIL2

Weak evidence from HITS-CLIP, PMID 27418678 (3):
- AAK1 (AP2 associated kinase 1)
- CCNI2 (cyclin I family member 2)
- LANCL3 (LanC like family member 3)

Weak evidence from HITS-CLIP, PMID 28735896 (1):
- AFF2 (ALF transcription elongation factor 2)

Weak evidence from PAR-CLIP, PMID 20371350 (20):
KLHL15, CADM2, DKK3, THYN1, NUCLEOLIN, ANP32E, SIX4, CELF2, IGFBP5, PRELID3B, SON, RREB1, GAL3ST3, CDKN2AIP, MIDN, GRPEL2, MYBL1, ZNF678, SLC24A4, PHF19

Weak evidence from PAR-CLIP, PMID 21572407 (22):
ETS2, PITPNC1, EIF5AL1, MFF, TSPAN3, CDC27, EIF5A, NWD1, BUB1, SHISA9, TFAP2C, ROBO1, HSBP1, TAF13, CDK5R1, ARF1, FEM1A, HNRNPA1, TNRC6C, OPHN1, PURB, PLEKHA3

Weak evidence from PAR-CLIP, PMID 22012620 (22):
ANGEL2, ARHGAP15, CABLES1, CBX7, CD300E, COL4A3, EXOC8, FBLN2, GPR85, HNRNPD, ITPKB, KDR, KLF2, PDE5A, PSD3, RAB33B, SMTN, SYNM, TBC1D22B, TMX3, TRPV2, ZNF431

Weak evidence from PAR-CLIP, PMID 22100165 (8):
- CEBPG (CCAAT enhancer binding protein gamma)
- ZC3H12C (zinc finger CCCH-type containing 12C)
- LMOD3 (leiomodin 3)
- HMX3 (H6 family homeobox 3)
- ARL5B (ARF like GTPase 5B)
- KCNB1 (potassium voltage-gated channel subfamily B member 1)
- ZNF652 (zinc finger protein 652)
- NR5A2 (nuclear receptor subfamily 5 group A member 2)

Weak evidence from PAR-CLIP, PMID 22291592 (3):
TMEM237, ZNF460, CDK1

Weak evidence from PAR-CLIP, PMID 23446348 (16):
AJAP1, ARIH1, COX6B1, FBXL13, ID4, KIF23, MAT2A, MBNL3, MIER3, PCGF2, PNISR, PPP2R2A, RNF11, RPP14, XRCC3, ZNF354B

Weak evidence from PAR-CLIP, PMID 23592263 (19):
ACTB AKAP11 ANKEF1 ATP6V0B CEP120 CITED2 CTTN DNALI1 HMGN2 INHBA NKAPD1 POLR2D PPP2R2B SFT2D2 SLC38A9 VMA22 YPEL2 YWHAZ ZNF385A

Weak evidence from PAR-CLIP, PMID 23708386 (1):
- TRIM24 (tripartite motif containing 24)

Weak evidence from PAR-CLIP, PMID 24398324 (2):
- CHD4 (chromodomain helicase DNA binding protein 4)
- TXNIP (thioredoxin interacting protein)

Weak evidence from PAR-CLIP, PMID 26701625 (4):
HYCC1 ARHGAP35 PTPA E2F6

Weak evidence from PAR-CLIP, PMID 27292025 (6):
SLC28A1, OTULIN, SAMD5, SLC24A3, RIPPLY3, FBXO21
